Organism: Homo sapiens

Components:
DRC4 (Dynein regulatory complex subunit 4, UniProt O95995)
DRC5 (Dynein regulatory complex subunit 5, UniProt Q5JU00)
DRC8 (Dynein regulatory complex protein 8, UniProt Q5VUJ9)
DRC11 (Dynein regulatory complex subunit 11, UniProt Q86XH1)
DRC2 (Dynein regulatory complex subunit 2, UniProt Q8IXS2)
DRC7 (Dynein regulatory complex subunit 7, UniProt Q8IY82)
FBXL13 (F-box and leucine-rich repeat protein 13, UniProt Q8NEE6)
DRC10 (Dynein regulatory complex subunit 10, UniProt Q96DY2)
DRC1 (Dynein regulatory complex protein 1, UniProt Q96MC2)
DRC3 (Dynein regulatory complex subunit 3, UniProt Q9H069)
DRC9 (Dynein regulatory complex protein 9, UniProt Q9H095)

hu.MAP: huMAP3_00271.1
Evidence: biological system reconstruction evidence based on inference from background scientific knowledge used in manual assertion (ECO:0005547)
References: PMID 37258679

Complex: Nexin-dynein regulatory complex
Complex Portal accession: CPX-8086

Present in the axonemes of cilia where it plays a critical role in ciliary motility, by linking adjacent outer microtubule duplexes. Maintains the alignment and integrity of the distal axoneme and regulates microtubule sliding in motile axonemes

Properties: DRC1/2 forms the long axis of the N-DRC and, combined with DRC4, creates a core complex that acts as a scaffold for the assembly of the remaining subunits. coiled coils of DRC1-DRC2 and DRC4-DRC4 curve proximally, providing sequential binding sites for DRC7, DRC5 and DRC11, positioning subunits with lysine-rich regions in either flexible loops or termini at the interface with the neighbouring axenomal doublet microtubules where they may form a physical link

Gene Ontology: axonemal nexin link (GO:0005931); axoneme (GO:0005930); cilium movement (GO:0003341); microtubule binding (GO:0008017); flagellated sperm motility (GO:0030317)